Pathway: alpha-ribazole biosynthesis
Organism: Shewanella sp. (strain MR-7)

Class: Nucleoside biosynthesis

Sub-pathway: alpha-ribazole from 5,6-dimethylbenzimidazole
Step 1 of 2: Nicotinate-nucleotide--dimethylbenzimidazole phosphoribosyltransferase, gene cobT (Shewmr7_3180), UniProt Q0HRU1, EC 2.4.2.21
  5,6-dimethylbenzimidazole + nicotinate beta-D-ribonucleotide = alpha-ribazole 5'-phosphate + nicotinate + H(+) [RHEA:11196]
  Function: Catalyzes the synthesis of alpha-ribazole-5'-phosphate from nicotinate mononucleotide (NAMN) and 5,6-dimethylbenzimidazole (DMB).
  Evidence for the pathway: by sequence model
